Source: MetaCyc pathway diagram

Processes:
1. H2O + gln + UTP + ATP => glu + ADP + CTP + 2 H+ + phosphate
   catalysed by: CTP synthase 1; PyrG; PyrG (needs or is activated by GTP, Mg2+) (inhibited by 2-thiouridine 5'-triphosphate, CTP, thiourea dioxide, L-glutamate-5-semialdehyde); CTP synthase 2
2. 2 H2O + CTP => 2 H+ + 2 phosphate + CMP
   catalysed by: YtkD; apyrase; apyrase [Golgi membrane]
3. 2 H2O + UTP => 2 phosphate + UMP + 2 H+
   catalysed by: CD39; apyrase; YtkD; apyrase [Golgi membrane]

The pathway described above is: UTP and CTP dephosphorylation II

Identifier: PWY-7177
